A biochemical reaction

[Equation]
Isopiperitenone <=> Piperitenone

[Compounds]
- Piperitenone (C01951, C10H14O)
- Isopiperitenone (C02289, C10H14O)

[Substrate-product pairs]
- Piperitenone / Isopiperitenone (RC00996)

Name of this reaction: isopiperitenone delta8-delta4-isomerase
KEGG reaction R03782

[Enzymes]
- isopiperitenone Delta-isomerase (EC 5.3.3.11)

[Cross-references]
- RHEA: 21519
